4-Methylene-2-oxoglutarate (cpd03596) in ModelSEED biochemistry

formula C6H4O5, charge -2, mass 156.0; SMILES CC(=CC(=O)C(=O)[O-])C(=O)[O-]; InChIKey WLGLTNPFBKNYGG-UHFFFAOYSA-L

Synonyms: 2-Methylidene-4-oxopentanedioic acid; 2-oxo-4-carboxypent-4-enoate; 4-Carboxy-2-oxo-4-pentenoate

KEGG C06035; MetaCyc CPD-88

Formed in:
- 4-Methylene-L-glutamate => 4-Methylene-2-oxoglutarate (rxn01958)
- Parapyruvate <=> H2O + 4-Methylene-2-oxoglutarate (rxn03442, EC 4.2.1.-)
- H2O + 4-Methyl-L-glutamate => NH3 + 4 H+ + 4-Methylene-2-oxoglutarate (rxn03443)
- H2O + 4-Carboxy-2-hydroxymuconate semialdehyde => Formate + H+ + 4-Methylene-2-oxoglutarate (rxn11610, EC 3.7.1.-)
- H2O + 4-[2-(5-Carboxy-2-hydroxy-3-methoxyphenyl)-2-oxoethylidene]-2-hydroxy-2-pentenedioate => H+ + 4-Methylene-2-oxoglutarate + 5-Carboxyvanillic acid (rxn16137)
Consumed in:
- H2O + 4-Methylene-2-oxoglutarate <=> CPD-187 (rxn20664)